Phenelzine
Mus musculus, Comparative Toxicogenomics Database, MeSH D010624

Phenelzine results in increased expression of mRNA:
- Adam8, Adamts2, Adamts9, Alox5ap, Apoe, Cd36, Col12a1, Col15a1, Col1a2, Eif4ebp2, Fabp4, Fut4, Sgpp1, Timp3, Vcam1 (PMID 31249575)

Phenelzine affects the expression of mRNA:
- Ccr7, Fpr2, Gpr18, Il12b, Il1b, Il6, Nos2 (PMID 31249575)

Phenelzine results in decreased expression of mRNA:
- Enpp2, Ldlr, Serinc2, Serpine1 (PMID 31249575)

Interactions in context:
- Phenelzine inhibits the reaction [NTRK2 protein binds to AP2M1 protein] (PMID 31631060)
